EC 3.5.1.108: UDP-3-O-acyl-N-acetylglucosamine deacetylase (BRENDA) (part 5 of 8)
Reaction: UDP-3-O-[(3R)-3-hydroxymyristoyl]-N-acetyl-alpha-D-glucosamine + H2O = UDP-3-O-[(3R)-3-hydroxymyristoyl]-alpha-D-glucosamine + acetate

Jana, S.; Loeppenberg, M.; Daniliuc, C.; Jose, J.; Holl, R. Development of novel LpxC inhibitors: chiral-pool synthesis of C-triazolyl glycosides (2013), Tetrahedron, 69, 9434-9442.
Organisms: Escherichia coli
Protein: gene lpxC
Natural substrates and products: UDP-3-O-[(3R)-3-hydroxymyristoyl]-N-acetyl-alpha-D-glucosamine + H2O -> UDP-3-O-[(3R)-3-hydroxymyristoyl]-alpha-D-glucosamine + acetate
Metals and ions: Zn2+ (Zn2+-dependent enzyme)
Inhibitors (-): (2S,3R,4S,5R)-5-(1-benzyl-1H-1,2,3-triazol-4-yl)-N,3,4-trihydroxyoxolane-2-carboxamide; (2S,3R,4S,5R)-5-(1-hexyl-1H-1,2,3-triazol-4-yl)-N,3,4-trihydroxyoxolane-2-carboxamide; (2S,3R,4S,5R)-5-[1-[(4-fluorophenyl)methyl]-1H-1,2,3-triazol-4-yl]-N,3,4-trihydroxyoxolane-2-carboxamide; (2S,3R,4S,5R)-N,3,4-trihydroxy-5-(1-phenyl-1H-1,2,3-triazol-4-yl)oxolane-2-carboxamide; (2S,3R,4S,5R)-N,3,4-trihydroxy-5-(1-[[4-(trifluoromethyl)phenyl]methyl]-1H-1,2,3-triazol-4-yl)oxolane-2-carboxamide; (2S,3R,4S,5R)-N,3,4-trihydroxy-5-[1-(2-phenylethyl)-1H-1,2,3-triazol-4-yl]oxolane-2-carboxamide; (2S,3R,4S,5R)-N,3,4-trihydroxy-5-[1-(3-phenylpropyl)-1H-1,2,3-triazol-4-yl]oxolane-2-carboxamide; (2S,3R,4S,5S)-N,3,4-trihydroxy-5-[4-([4-[(morpholin-4-yl)methyl]phenyl]ethynyl)phenyl]oxolane-2-carboxamide; development of novel LpxC inhibitors, chiral-pool synthesis of C-triazolyl glycosides, biological activity against Escherichia coli strains BL21(DE3) and D22, overview; N-[(2S,3R)-3-hydroxy-1-(hydroxyamino)-1-oxobutan-2-yl]-4-((4-[(morpholin-4-yl)methyl]phenyl)ethynyl)benzamide
Ki: 0.000008 mM for N-[(2S,3R)-3-hydroxy-1-(hydroxyamino)-1-oxobutan-2-yl]-4-((4-[(morpholin-4-yl)methyl]phenyl)ethynyl)benzamide (pH 6.0, 37°C)
IC50: 0.00006 mM for N-[(2S,3R)-3-hydroxy-1-(hydroxyamino)-1-oxobutan-2-yl]-4-((4-[(morpholin-4-yl)methyl]phenyl)ethynyl)benzamide (pH 6.0, 37°C); 0.2 mM for (2S,3R,4S,5R)-5-(1-benzyl-1H-1,2,3-triazol-4-yl)-N,3,4-trihydroxyoxolane-2-carboxamide (pH 6.0, 37°C); 0.2 mM for (2S,3R,4S,5R)-5-(1-hexyl-1H-1,2,3-triazol-4-yl)-N,3,4-trihydroxyoxolane-2-carboxamide (pH 6.0, 37°C); 0.2 mM for (2S,3R,4S,5R)-5-[1-[(4-fluorophenyl)methyl]-1H-1,2,3-triazol-4-yl]-N,3,4-trihydroxyoxolane-2-carboxamide (pH 6.0, 37°C); 0.2 mM for (2S,3R,4S,5R)-N,3,4-trihydroxy-5-(1-phenyl-1H-1,2,3-triazol-4-yl)oxolane-2-carboxamide (pH 6.0, 37°C); 0.2 mM for (2S,3R,4S,5R)-N,3,4-trihydroxy-5-(1-[[4-(trifluoromethyl)phenyl]methyl]-1H-1,2,3-triazol-4-yl)oxolane-2-carboxamide (pH 6.0, 37°C); 0.2 mM for (2S,3R,4S,5R)-N,3,4-trihydroxy-5-[1-(2-phenylethyl)-1H-1,2,3-triazol-4-yl]oxolane-2-carboxamide (pH 6.0, 37°C); 0.2 mM for (2S,3R,4S,5R)-N,3,4-trihydroxy-5-[1-(3-phenylpropyl)-1H-1,2,3-triazol-4-yl]oxolane-2-carboxamide (pH 6.0, 37°C); 0.2 mM for (2S,3R,4S,5S)-N,3,4-trihydroxy-5-[4-([4-[(morpholin-4-yl)methyl]phenyl]ethynyl)phenyl]oxolane-2-carboxamide (pH 6.0, 37°C)
Names used: LpxC

Jana, S.; Loeppenberg, M.; Daniliuc, C.; Holl, R. C-Triazolyl beta-D-furanosides as LpxC inhibitors: stereoselective synthesis and biological valuation (2014), Tetrahedron, 70, 6569-6577.
Organisms: Escherichia coli
Protein: gene lpxC
Natural substrates and products: UDP-3-O-[(3R)-3-hydroxymyristoyl]-N-acetyl-alpha-D-glucosamine + H2O -> UDP-3-O-[(3R)-3-hydroxymyristoyl]-alpha-D-glucosamine + acetate
Metals and ions: Zn2+ (Zn2+-dependent enzyme)
Inhibitors (-): (2S,3R,4S,5S)-5-(1-benzyl-1H-1,2,3-triazol-4-yl)-N,3,4-trihydroxytetrahydrofuran-2-carboxamide; (2S,3R,4S,5S)-5-[1-(4-fluorobenzyl)-1H-1,2,3-triazol-4-yl]-N,3,4-trihydroxytetrahydrofuran-2-carboxamide; (2S,3R,4S,5S)-N,3,4-trihydroxy-5-(1-phenethyl-1H-1,2,3-triazol-4-yl)tetrahydrofuran-2-carboxamide; (2S,3R,4S,5S)-N,3,4-trihydroxy-5-(1-phenyl-1H-1,2,3-triazol-4-yl)tetrahydrofuran-2-carboxamide; (2S,3R,4S,5S)-N,3,4-trihydroxy-5-(1-[4-(trifluoromethyl)benzyl]-1H-1,2,3-triazol-4-yl)tetrahydrofuran-2-carboxamide; (2S,3R,4S,5S)-N,3,4-trihydroxy-5-[1-(3-phenylpropyl)-1H-1,2,3-triazol-4-yl]tetrahydrofuran-2-carboxamide; (2S,3R,4S,5S)-N,3,4-trihydroxy-5-[4-(4-phenylbuta-1,3-diyn-1-yl)phenyl]oxolane-2-carboxamide; C-triazolyl beta-D-furanosides as LpxC inhibitors, stereoselective synthesis and evaluation, biological activity against Escherichia coli strains BL21(DE3) and D22, overview; N-[(2S,3R)-3-hydroxy-1-(hydroxyamino)-1-oxobutan-2-yl]-4-((4-[(morpholin-4-yl)methyl]phenyl)ethynyl)benzamide
Ki: 0.000008 mM for N-[(2S,3R)-3-hydroxy-1-(hydroxyamino)-1-oxobutan-2-yl]-4-((4-[(morpholin-4-yl)methyl]phenyl)ethynyl)benzamide (pH 6.0, 37°C); 0.0044 mM for (2S,3R,4S,5S)-N,3,4-trihydroxy-5-[4-(4-phenylbuta-1,3-diyn-1-yl)phenyl]oxolane-2-carboxamide (pH 6.0, 37°C)
IC50: 0.00006 mM for N-[(2S,3R)-3-hydroxy-1-(hydroxyamino)-1-oxobutan-2-yl]-4-((4-[(morpholin-4-yl)methyl]phenyl)ethynyl)benzamide (pH 6.0, 37°C); 0.032 mM for (2S,3R,4S,5S)-N,3,4-trihydroxy-5-[4-(4-phenylbuta-1,3-diyn-1-yl)phenyl]oxolane-2-carboxamide (pH 6.0, 37°C); 0.2 mM for (2S,3R,4S,5S)-5-(1-benzyl-1H-1,2,3-triazol-4-yl)-N,3,4-trihydroxytetrahydrofuran-2-carboxamide (above, pH 6.0, 37°C); 0.2 mM for (2S,3R,4S,5S)-5-[1-(4-fluorobenzyl)-1H-1,2,3-triazol-4-yl]-N,3,4-trihydroxytetrahydrofuran-2-carboxamide (above, pH 6.0, 37°C); 0.2 mM for (2S,3R,4S,5S)-N,3,4-trihydroxy-5-(1-phenethyl-1H-1,2,3-triazol-4-yl)tetrahydrofuran-2-carboxamide (above, pH 6.0, 37°C); 0.2 mM for (2S,3R,4S,5S)-N,3,4-trihydroxy-5-(1-phenyl-1H-1,2,3-triazol-4-yl)tetrahydrofuran-2-carboxamide (above, pH 6.0, 37°C); 0.2 mM for (2S,3R,4S,5S)-N,3,4-trihydroxy-5-[1-(3-phenylpropyl)-1H-1,2,3-triazol-4-yl]tetrahydrofuran-2-carboxamide (above, pH 6.0, 37°C); 0.2 mM for (2S,3R,4S,5S)-N,3,4-trihydroxy-5-(1-[4-(trifluoromethyl)benzyl]-1H-1,2,3-triazol-4-yl)tetrahydrofuran-2-carboxamide (above, pH 6.0, 37°C)
Function: metabolism (the enzyme plays an important role in the biosynthesis of lipid A)
Names used: LpxC

Jana, S.; Loeppenberg, M.; Daniliuc, C.; Holl, R. Synthesis and biological evaluation of C-ethynyl furanosides as LpxC inhibitors (2015), Tetrahedron, 71, 956-966.
Organisms: Escherichia coli
Protein: gene lpxC
Natural substrates and products: UDP-3-O-[(3R)-3-hydroxymyristoyl]-N-acetyl-alpha-D-glucosamine + H2O -> UDP-3-O-[(3R)-3-hydroxymyristoyl]-alpha-D-glucosamine + acetate
Metals and ions: Zn2+ (Zn2+-dependent enzyme)
Inhibitors (-): (2R)-N-hydroxy-2-(methanesulfonyl)-2-methyl-4-(4-oxo-7-phenylquinazolin-3(4H)-yl)butanamide; (2S,3R,4S,5R)-N,3,4-trihydroxy-5-(2-(4-[2-(4-methoxyphenyl)ethynyl]phenyl)ethynyl)tetrahydrofuran-2-carboxamide; (2S,3R,4S,5R)-N,3,4-trihydroxy-5-(octa-1,3-diyn-1-yl)tetrahydrofuran-2-carboxamide; (2S,3R,4S,5R)-N,3,4-trihydroxy-5-(phenylbuta-1,3-diyn-1-yl)tetrahydrofuran-2-carboxamide; (2S,3R,4S,5R)-N,3,4-trihydroxy-5-([4-(phenylethynyl)phenyl]ethynyl)tetrahydrofuran-2-carboxamide; (2S,3R,4S,5R)-N,3,4-trihydroxy-5-[2-(4-(2-[4-(trifluoromethyl)phenyl]ethynyl)phenyl)ethynyl]tetrahydrofuran-2-carboxamide; (2S,3R,4S,5S)-N,3,4-trihydroxy-5-((4-[(4-methoxyphenyl)ethynyl]phenyl)ethynyl)tetrahydrofuran-2-carboxamide; (2S,3R,4S,5S)-N,3,4-trihydroxy-5-(phenylbuta-1,3-diyn-1-yl)tetrahydrofuran-2-carboxamide; (2S,3R,4S,5S)-N,3,4-trihydroxy-5-([4-(phenylethynyl)phenyl]ethynyl)tetrahydrofuran-2-carboxamide; (2S,3R,4S,5S)-N,3,4-trihydroxy-5-[(4-([4-(trifluoromethyl)phenyl]ethynyl)phenyl)ethynyl]tetrahydrofuran-2-carboxamide; (2S,3R,4S,5S)-N,3,4-trihydroxy-5-[4-(4-phenylbuta-1,3-diyn-1-yl)phenyl]oxolane-2-carboxamide; synthesis and biological evaluation of C-ethynyl furanosides as enzyme LpxC inhibitors, biological activity against Escherichia coli strains BL21(DE3) and D22, overview; N-[(2S,3R)-3-hydroxy-1-(hydroxyamino)-1-oxobutan-2-yl]-4-((4-[(morpholin-4-yl)methyl]phenyl)ethynyl)benzamide
Ki: 0.000008 mM for N-[(2S,3R)-3-hydroxy-1-(hydroxyamino)-1-oxobutan-2-yl]-4-((4-[(morpholin-4-yl)methyl]phenyl)ethynyl)benzamide (pH 6.0, 37°C); 0.00402 mM for (2S,3R,4S,5S)-N,3,4-trihydroxy-5-[4-(4-phenylbuta-1,3-diyn-1-yl)phenyl]oxolane-2-carboxamide (pH 6.0, 37°C); 0.0147 mM for (2S,3R,4S,5R)-N,3,4-trihydroxy-5-([4-(phenylethynyl)phenyl]ethynyl)tetrahydrofuran-2-carboxamide (above, pH 6.0, 37°C)
IC50: 0.00006 mM for N-[(2S,3R)-3-hydroxy-1-(hydroxyamino)-1-oxobutan-2-yl]-4-((4-[(morpholin-4-yl)methyl]phenyl)ethynyl)benzamide (pH 6.0, 37°C); 0.0305 mM for (2S,3R,4S,5S)-N,3,4-trihydroxy-5-[4-(4-phenylbuta-1,3-diyn-1-yl)phenyl]oxolane-2-carboxamide (pH 6.0, 37°C); 0.107 mM for (2S,3R,4S,5R)-N,3,4-trihydroxy-5-([4-(phenylethynyl)phenyl]ethynyl)tetrahydrofuran-2-carboxamide (above, pH 6.0, 37°C); 0.2 mM for (2S,3R,4S,5R)-N,3,4-trihydroxy-5-(octa-1,3-diyn-1-yl)tetrahydrofuran-2-carboxamide (above, pH 6.0, 37°C); 0.2 mM for (2S,3R,4S,5R)-N,3,4-trihydroxy-5-(phenylbuta-1,3-diyn-1-yl)tetrahydrofuran-2-carboxamide (above, pH 6.0, 37°C); 0.2 mM for (2S,3R,4S,5S)-N,3,4-trihydroxy-5-(phenylbuta-1,3-diyn-1-yl)tetrahydrofuran-2-carboxamide (above, pH 6.0, 37°C); 0.2 mM for (2S,3R,4S,5S)-N,3,4-trihydroxy-5-([4-(phenylethynyl)phenyl]ethynyl)tetrahydrofuran-2-carboxamide (above, pH 6.0, 37°C); 0.2 mM for (2S,3R,4S,5R)-N,3,4-trihydroxy-5-[2-(4-(2-[4-(trifluoromethyl)phenyl]ethynyl)phenyl)ethynyl]tetrahydrofuran-2-carboxamide (above, pH 6.0, 37°C); 0.2 mM for (2S,3R,4S,5S)-N,3,4-trihydroxy-5-[(4-([4-(trifluoromethyl)phenyl]ethynyl)phenyl)ethynyl]tetrahydrofuran-2-carboxamide (above, pH 6.0, 37°C); 0.2 mM for (2S,3R,4S,5R)-N,3,4-trihydroxy-5-(2-(4-[2-(4-methoxyphenyl)ethynyl]phenyl)ethynyl)tetrahydrofuran-2-carboxamide (above, pH 6.0, 37°C); 0.2 mM for (2S,3R,4S,5S)-N,3,4-trihydroxy-5-((4-[(4-methoxyphenyl)ethynyl]phenyl)ethynyl)tetrahydrofuran-2-carboxamide (above, pH 6.0, 37°C)
Function: metabolism (the enzyme plays an important role in the biosynthesis of lipid A)
Variants: C63A (site-directed mutagenesis, the C63A mutation lowers the undesired influence of Zn2+-concentration on enzymatic activity)
pH optimum: 6 (aassay at)
Temperature optimum: 37 °C (assay at)
Cloning: gene lpxC, recombinant expression of enzyme mutant LpxC C63A
Purification: recombinant enzyme mutant LpxC C63A by two different steps of anion exchange chromatography, and gel filtration
Names used: LpxC

Kalinin, D.V.; Holl, R. Insights into the zinc-dependent deacetylase LpxC biochemical properties and inhibitor design (2016), Curr. Top. Med. Chem., 16, 2379-2430 .
Organisms: Aquifex aeolicus, Escherichia coli, Pseudomonas aeruginosa, Pseudomonas aeruginosa ATCC 15692
Protein: lpxC (O67648) [Aquifex aeolicus]; lpxC (P0A727) [Escherichia coli]; lpxC (P47205) [Pseudomonas aeruginosa, Pseudomonas aeruginosa ATCC 15692]
Substrates and products: UDP-3-O-[(1-hexanoylamino)-1-oxopropan-2-yl]-N-acetyl-alpha-D-glucosamine + H2O -> UDP-3-O-[(1-hexanoylamino)-1-oxopropan-2-yl]-alpha-D-glucosamine + acetate [Aquifex aeolicus, Pseudomonas aeruginosa, Escherichia coli, Pseudomonas aeruginosa ATCC 15692]; UDP-3-O-[(3R)-3-hydroxymyristoyl]-N-acetyl-alpha-D-glucosamine + H2O -> UDP-3-O-[(3R)-3-hydroxymyristoyl]-alpha-D-glucosamine + acetate [Aquifex aeolicus, Pseudomonas aeruginosa, Escherichia coli, Pseudomonas aeruginosa ATCC 15692]; UDP-N-acetyl-alpha-D-glucosamine + H2O -> UDP-alpha-D-glucosamine + acetate [Escherichia coli]; UDP-N-acetylglucosamine + H2O -> UDP-D-glucosamine + acetate [Aquifex aeolicus, Pseudomonas aeruginosa, Pseudomonas aeruginosa ATCC 15692]
Metals and ions: Zn2+ (Zn2+-dependent metalloamidase) [Aquifex aeolicus, Pseudomonas aeruginosa, Escherichia coli]
Inhibitors (-): (2R)-4-(2'-ethyl[1,1'-biphenyl]-4-yl)-N-hydroxy-2-(methanesulfonyl)-2-methylbutanamide [Pseudomonas aeruginosa]; (2R)-4-(2'-fluoro[1,1'-biphenyl]-4-yl)-N-hydroxy-2-(methanesulfonyl)-2-methylbutanamide [Pseudomonas aeruginosa]; (2R)-4-(3'-chloro[1,1'-biphenyl]-4-yl)-N-hydroxy-2-(methanesulfonyl)-2-methylbutanamide [Pseudomonas aeruginosa]; (2R)-4-(3-fluoro-2-oxo-4-phenylpyridin-1(2H)-yl)-N-hydroxy-2-(methanesulfonyl)-2-methylbutanamide [Pseudomonas aeruginosa]; (2R)-4-(4'-cyano[1,1'-biphenyl]-4-yl)-N-hydroxy-2-(methanesulfonyl)-2-methylbutanamide [Pseudomonas aeruginosa]; (2R)-4-(4'-fluoro[1,1'-biphenyl]-4-yl)-N-hydroxy-2-(methanesulfonyl)-2-methylbutanamide [Pseudomonas aeruginosa]; (2R)-4-(4-cyclohexyl-2-oxopyridin-1(2H)-yl)-N-hydroxy-2-(methanesulfonyl)-2-methylbutanamide [Pseudomonas aeruginosa]; (2R)-4-(4-tert-butyl-2-oxopyridin-1(2H)-yl)-N-hydroxy-2-(methanesulfonyl)-2-methylbutanamide [Pseudomonas aeruginosa]; (2R)-4-(5-fluoro-2-oxo-4-phenylpyridin-1(2H)-yl)-N-hydroxy-2-(methanesulfonyl)-2-methylbutanamide [Pseudomonas aeruginosa]; (2R)-4-([1,1'-biphenyl]-4-yl)-N-hydroxy-2-(methanesulfonyl)-2-methylbutanamide [Pseudomonas aeruginosa]; (2R)-4-[3-(2,3-difluorophenyl)-1,2-oxazol-5-yl]-N-hydroxy-2-(methanesulfonyl)-2-methylbutanamide [Pseudomonas aeruginosa]; (2R)-4-[3-(2-fluoro-3-methoxyphenyl)-1,2-oxazol-5-yl]-N-hydroxy-2-(methanesulfonyl)-2-methylbutanamide [Pseudomonas aeruginosa]; (2R)-4-[3-(2-fluoro-4-methoxyphenyl)-1,2-oxazol-5-yl]-N-hydroxy-2-(methanesulfonyl)-2-methylbutanamide [Pseudomonas aeruginosa]; (2R)-4-[4'-(3-aminopropoxy)[1,1'-biphenyl]-4-yl]-N-hydroxy-2-(methanesulfonyl)-2-methylbutanamide [Pseudomonas aeruginosa]; (2R)-4-[4'-(3-carbamimidamidopropoxy)[1,1'-biphenyl]-4-yl]-N-hydroxy-2-(methanesulfonyl)-2-methylbutanamide [Pseudomonas aeruginosa]; (2R)-4-[4'-(aminomethyl)[1,1'-biphenyl]-4-yl]-N-hydroxy-2-(methanesulfonyl)-2-methylbutanamide [Pseudomonas aeruginosa]; (2R)-4-[4-(2,3-dichlorophenyl)-1H-1,2,3-triazol-1-yl]-N-hydroxy-2-(methanesulfonyl)-2-methylbutanamide [Pseudomonas aeruginosa]; (2R)-4-[4-(2,3-difluorophenyl)-1H-1,2,3-triazol-1-yl]-N-hydroxy-2-(methanesulfonyl)-2-methylbutanamide [Pseudomonas aeruginosa]; (2R)-4-[4-(2,5-difluorophenyl)-2-oxopyridin-1(2H)-yl]-N-hydroxy-2-(methanesulfonyl)-2-methylbutanamide [Pseudomonas aeruginosa]; (2R)-4-[4-(2,6-difluorophenyl)-2-oxopyridin-1(2H)-yl]-N-hydroxy-2-(methanesulfonyl)-2-methylbutanamide [Pseudomonas aeruginosa]; (2R)-4-[4-(2-chloro-4-methoxyphenyl)-1H-1,2,3-triazol-1-yl]-N-hydroxy-2-(methanesulfonyl)-2-methylbutanamide [Pseudomonas aeruginosa]; (2R)-4-[4-(2-fluoro-3-methoxyphenyl)-2-oxopyridin-1(2H)-yl]-N-hydroxy-2-(methanesulfonyl)-2-methylbutanamide [Pseudomonas aeruginosa]; (2R)-4-[4-(2-fluoro-4-methoxyphenyl)-1H-1,2,3-triazol-1-yl]-N-hydroxy-2-(methanesulfonyl)-2-methylbutanamide [Pseudomonas aeruginosa]; (2R)-4-[4-(2-fluoro-4-methoxyphenyl)-2-oxopyridin-1(2H)-yl]-N-hydroxy-2-(methanesulfonyl)-2-methylbutanamide [Pseudomonas aeruginosa]; (2R)-4-[4-(2-fluorophenyl)-2-oxopyridin-1(2H)-yl]-N-hydroxy-2-(methanesulfonyl)-2-methylbutanamide [Pseudomonas aeruginosa]; (2R)-4-[4-(2H-1,3-benzodioxol-5-yl)phenyl]-N-hydroxy-2-(methanesulfonyl)-2-methylbutanamide [Pseudomonas aeruginosa]; (2R)-4-[4-(3,4-dichlorophenyl)-1H-1,2,3-triazol-1-yl]-N-hydroxy-2-(methanesulfonyl)-2-methylbutanamide [Pseudomonas aeruginosa]; (2R)-4-[4-(3,4-difluorophenyl)-1H-1,2,3-triazol-1-yl]-N-hydroxy-2-(methanesulfonyl)-2-methylbutanamide [Pseudomonas aeruginosa]; (2R)-4-[4-(3,5-difluorophenyl)-2-oxopyridin-1(2H)-yl]-N-hydroxy-2-(methanesulfonyl)-2-methylbutanamide [Pseudomonas aeruginosa]; (2R)-4-[4-(3,5-dimethylphenyl)-2-oxopyridin-1(2H)-yl]-N-hydroxy-2-(methanesulfonyl)-2-methylbutanamide [Pseudomonas aeruginosa]; (2R)-4-[4-(3-fluoro-4-methoxyphenyl)-2-oxopyridin-1(2H)-yl]-N-hydroxy-2-(methanesulfonyl)-2-methylbutanamide [Pseudomonas aeruginosa]; (2R)-4-[4-(3-fluorophenyl)-2-oxopyridin-1(2H)-yl]-N-hydroxy-2-(methanesulfonyl)-2-methylbutanamide [Pseudomonas aeruginosa]
Inhibitors (-): (2R)-4-[4-(4-chloro-2,3-difluorophenyl)-2-oxopyridin-1(2H)-yl]-N-hydroxy-2-(methanesulfonyl)-2-methylbutanamide [Pseudomonas aeruginosa]; (2R)-4-[4-(4-chloro-2-fluorophenyl)-1H-1,2,3-triazol-1-yl]-N-hydroxy-2-(methanesulfonyl)-2-methylbutanamide [Pseudomonas aeruginosa]; (2R)-4-[4-(4-chloro-2-fluorophenyl)-2-oxopyridin-1(2H)-yl]-N-hydroxy-2-(methanesulfonyl)-2-methylbutanamide [Pseudomonas aeruginosa]; (2R)-4-[4-(4-chloro-3-fluorophenyl)-1H-1,2,3-triazol-1-yl]-N-hydroxy-2-(methanesulfonyl)-2-methylbutanamide [Pseudomonas aeruginosa]; (2R)-4-[4-(4-fluorophenyl)-2-oxopyridin-1(2H)-yl]-N-hydroxy-2-(methanesulfonyl)-2-methylbutanamide [Pseudomonas aeruginosa]; (2R)-4-[4-(benzyloxy)phenyl]-N-hydroxy-2-(methanesulfonyl)-2-methylbutanamide [Pseudomonas aeruginosa]; (2R)-4-[4-(cyclohex-1-en-1-yl)-2-oxopyridin-1(2H)-yl]-N-hydroxy-2-(methanesulfonyl)-2-methylbutanamide [Pseudomonas aeruginosa]; (2R)-4-[4-(cyclopentyloxy)phenyl]-N-hydroxy-2-(methanesulfonyl)-2-methylbutanamide [Pseudomonas aeruginosa]; (2R)-4-[5-(2,3-dichlorophenyl)-1,2-oxazol-3-yl]-N-hydroxy-2-(methanesulfonyl)-2-methylbutanamide [Pseudomonas aeruginosa]; (2R)-4-[5-(2-fluoro-4-methoxyphenyl)-1,2-oxazol-3-yl]-N-hydroxy-2-(methanesulfonyl)-2-methylbutanamide [Pseudomonas aeruginosa]; (2R)-4-[5-(2-fluorophenyl)-1,2-oxazol-3-yl]-N-hydroxy-2-(methanesulfonyl)-2-methylbutanamide [Pseudomonas aeruginosa]; (2R)-4-[5-(3-fluorophenyl)-1,2-oxazol-3-yl]-N-hydroxy-2-(methanesulfonyl)-2-methylbutanamide [Pseudomonas aeruginosa]; (2R)-N-hydroxy-2-(methanesulfonyl)-2-methyl-4-(1-phenyl-1H-1,2,3-triazol-4-yl)butanamide [Pseudomonas aeruginosa]; (2R)-N-hydroxy-2-(methanesulfonyl)-2-methyl-4-(1-phenyl-1H-pyrazol-4-yl)butanamide [Pseudomonas aeruginosa]; (2R)-N-hydroxy-2-(methanesulfonyl)-2-methyl-4-(2'-oxo[2,4'-bipyridin]-1'(2'H)-yl)butanamide [Pseudomonas aeruginosa]; (2R)-N-hydroxy-2-(methanesulfonyl)-2-methyl-4-(2-oxo-4-phenylpyridin-1(2H)-yl)butanamide [Pseudomonas aeruginosa]; (2R)-N-hydroxy-2-(methanesulfonyl)-2-methyl-4-(2-oxo-4-phenylpyrimidin-1(2H)-yl)butanamide [Pseudomonas aeruginosa]; (2R)-N-hydroxy-2-(methanesulfonyl)-2-methyl-4-(2-oxo[4,4'-bipyridin]-1(2H)-yl)butanamide [Pseudomonas aeruginosa]; (2R)-N-hydroxy-2-(methanesulfonyl)-2-methyl-4-(3-methyl-2-oxo-4-phenylpyridin-1(2H)-yl)butanamide [Pseudomonas aeruginosa]; (2R)-N-hydroxy-2-(methanesulfonyl)-2-methyl-4-(3-phenyl-1,2-oxazol-5-yl)butanamide [Pseudomonas aeruginosa]; (2R)-N-hydroxy-2-(methanesulfonyl)-2-methyl-4-(4-phenyl-1H-1,2,3-triazol-1-yl)butanamide [Pseudomonas aeruginosa]; (2R)-N-hydroxy-2-(methanesulfonyl)-2-methyl-4-(4-phenyl-1H-pyrazol-1-yl)butanamide [Pseudomonas aeruginosa]; (2R)-N-hydroxy-2-(methanesulfonyl)-2-methyl-4-(5-methyl-2-oxo-4-phenylpyridin-1(2H)-yl)butanamide [Pseudomonas aeruginosa]; (2R)-N-hydroxy-2-(methanesulfonyl)-2-methyl-4-(5-phenyl-1,2-oxazol-3-yl)butanamide [Pseudomonas aeruginosa]; (2R)-N-hydroxy-2-(methanesulfonyl)-2-methyl-4-(5-phenylpyridin-2-yl)butanamide [Pseudomonas aeruginosa]; (2R)-N-hydroxy-2-(methanesulfonyl)-2-methyl-4-(6-methyl-2-oxo-4-phenylpyridin-1(2H)-yl)butanamide [Pseudomonas aeruginosa]; (2R)-N-hydroxy-2-(methanesulfonyl)-2-methyl-4-(6-oxo-4-phenylpyrimidin-1(6H)-yl)butanamide [Pseudomonas aeruginosa]; (2R)-N-hydroxy-2-(methanesulfonyl)-2-methyl-4-(6-phenylpyridin-3-yl)butanamide [Pseudomonas aeruginosa]; (2R)-N-hydroxy-2-(methanesulfonyl)-2-methyl-4-[2-oxo-4-(2,3,4-trifluorophenyl)pyridin-1(2H)-yl]butanamide [Pseudomonas aeruginosa]; (2R)-N-hydroxy-2-(methanesulfonyl)-2-methyl-4-[2-oxo-4-(2-phenylethyl)pyridin-1(2H)-yl]butanamide [Pseudomonas aeruginosa]; (2R)-N-hydroxy-2-(methanesulfonyl)-2-methyl-4-[2-oxo-4-(phenylethynyl)pyridin-1(2H)-yl]butanamide [Pseudomonas aeruginosa]; (2R)-N-hydroxy-2-(methanesulfonyl)-2-methyl-4-[2-oxo-4-[(E)-2-phenylethenyl]pyridin-1(2H)-yl]butanamide [Pseudomonas aeruginosa]; (2R)-N-hydroxy-2-(methanesulfonyl)-2-methyl-4-[2-oxo-4-[4-(1,3-thiazol-2-yl)phenyl]pyridin-1(2H)-yl]butanamide [Pseudomonas aeruginosa]; (2R)-N-hydroxy-2-(methanesulfonyl)-2-methyl-4-[2-oxo-4-[4-(2H-1,2,3-triazol-2-yl)phenyl]pyridin-1(2H)-yl]butanamide [Pseudomonas aeruginosa]
Inhibitors (-): (2R)-N-hydroxy-2-(methanesulfonyl)-2-methyl-4-[2-oxo-4-[4-(pyridin-2-yl)phenyl]pyridin-1(2H)-yl]butanamide [Pseudomonas aeruginosa]; (2R)-N-hydroxy-2-(methanesulfonyl)-2-methyl-4-[2-oxo-4-[4-(pyridin-4-yl)phenyl]pyridin-1(2H)-yl]butanamide [Pseudomonas aeruginosa]; (2R)-N-hydroxy-2-(methanesulfonyl)-2-methyl-4-[3'-(1H-pyrazol-1-yl)[1,1'-biphenyl]-4-yl]butanamide [Pseudomonas aeruginosa]; (2R)-N-hydroxy-2-(methanesulfonyl)-2-methyl-4-[3'-(propan-2-yl)[1,1'-biphenyl]-4-yl]butanamide [Pseudomonas aeruginosa]; (2R)-N-hydroxy-2-(methanesulfonyl)-2-methyl-4-[3-(4-methylphenyl)-1,2-oxazol-5-yl]butanamide [Pseudomonas aeruginosa]; (2R)-N-hydroxy-2-(methanesulfonyl)-2-methyl-4-[4-(4-methylphenyl)-1H-1,2,3-triazol-1-yl]butanamide [Pseudomonas aeruginosa]; (2R)-N-hydroxy-2-(methanesulfonyl)-2-methyl-4-[4-(naphthalen-2-yl)-2-oxopyridin-1(2H)-yl]butanamide [Pseudomonas aeruginosa]; (2R)-N-hydroxy-2-(methanesulfonyl)-2-methyl-4-[4-(phenylsulfanyl)phenyl]butanamide [Pseudomonas aeruginosa]; (2R)-N-hydroxy-2-(methanesulfonyl)-2-methyl-4-[4-(pyridin-3-yl)phenyl]butanamide [Pseudomonas aeruginosa]; (2R)-N-hydroxy-2-(methanesulfonyl)-2-methyl-4-[4-[(pyridin-4-yl)oxy]phenyl]butanamide [Pseudomonas aeruginosa]; (2R)-N-hydroxy-2-(methanesulfonyl)-2-methyl-4-[4-[4-(1,2-oxazol-3-yl)phenyl]-2-oxopyridin-1(2H)-yl]butanamide [Pseudomonas aeruginosa]; (2R)-N-hydroxy-2-(methanesulfonyl)-4-(2'-methoxy[1,1'-biphenyl]-4-yl)-2-methylbutanamide [Pseudomonas aeruginosa]; (2R)-N-hydroxy-2-(methanesulfonyl)-4-(6-methoxy-2'-oxo[3,4'-bipyridin]-1'(2'H)-yl)-2-methylbutanamide [Pseudomonas aeruginosa]; (2R)-N-hydroxy-2-(methanesulfonyl)-4-[4-(2-methoxyphenyl)-2-oxopyridin-1(2H)-yl]-2-methylbutanamide [Pseudomonas aeruginosa]; (2R)-N-hydroxy-2-(methanesulfonyl)-4-[4-(3-methoxyphenyl)-2-oxopyridin-1(2H)-yl]-2-methylbutanamide [Pseudomonas aeruginosa]; (2R)-N-hydroxy-2-(methanesulfonyl)-4-[4-(4-methoxyphenyl)-2-oxopyridin-1(2H)-yl]-2-methylbutanamide [Pseudomonas aeruginosa]; (2R)-N-hydroxy-2-(methanesulfonyl)-4-[4-[4-(2-methoxypyrimidin-5-yl)phenyl]-2-oxopyridin-1(2H)-yl]-2-methylbutanamide [Pseudomonas aeruginosa]; (2R)-N-hydroxy-2-(methanesulfonyl)-4-[4-[4-(5-methoxypyrimidin-2-yl)phenyl]-2-oxopyridin-1(2H)-yl]-2-methylbutanamide [Pseudomonas aeruginosa]; (2R)-N-hydroxy-4-(2-hydroxy-6-phenylpyridin-3-yl)-2-(methanesulfonyl)-2-methylbutanamide [Pseudomonas aeruginosa]; (2R)-N-hydroxy-4-[4'-(hydroxyacetyl)[1,1'-biphenyl]-4-yl]-2-(methanesulfonyl)-2-methylbutanamide [Pseudomonas aeruginosa]; (2S)-N,3-dihydroxy-2-[(1S)-2-hydroxy-1-[4-(phenylethynyl)phenyl]ethoxy]propanamide [Escherichia coli]; (2S)-N,3-dihydroxy-2-[(1S)-2-hydroxy-1-[4-([4-[(morpholin-4-yl)methyl]phenyl]ethynyl)phenyl]ethoxy]propanamide [Escherichia coli]; (2S)-N1-hydroxy-2-[4-(phenylethynyl)benzamido]butanediamide [Pseudomonas aeruginosa]; (2S,3R)-2-[([1,1'-biphenyl]-4-yl)methoxy]-N,3-dihydroxy-2-methyl-3-(1,2-oxazol-5-yl)propanamide [Pseudomonas aeruginosa]; (2S,3R)-2-[([1,1'-biphenyl]-4-yl)methoxy]-N,3-dihydroxy-2-methyl-3-(1,3-oxazol-2-yl)propanamide [Pseudomonas aeruginosa]; (2S,3R)-2-[([1,1'-biphenyl]-4-yl)methoxy]-N,3-dihydroxy-2-methylbutanamide [Pseudomonas aeruginosa]; (2S,3R)-2-[5-([1,1'-biphenyl]-4-yl)-1-oxo-1,3-dihydro-2H-isoindol-2-yl]-N,3-dihydroxybutanamide [Escherichia coli]; (2S,3R)-2-[5-[([1,1'-biphenyl]-3-yl)ethynyl]-1-oxo-1,3-dihydro-2H-isoindol-2-yl]-N,3-dihydroxybutanamide [Escherichia coli]; (2S,3R)-2-[5-[([1,1'-biphenyl]-4-yl)ethynyl]-1-oxo-1,3-dihydro-2H-isoindol-2-yl]-N,3-dihydroxybutanamide [Escherichia coli]; (2S,3R)-N,3-dihydroxy-2-(1-oxo-5-phenyl-1,3-dihydro-2H-isoindol-2-yl)butanamide [Escherichia coli]; (2S,3R)-N,3-dihydroxy-2-[1-oxo-5-(phenylethynyl)-1,3-dihydro-2H-isoindol-2-yl]butanamide [Escherichia coli]; (2S,3R)-N,3-dihydroxy-2-[1-oxo-5-[4-(phenylethynyl)phenyl]-1,3-dihydro-2H-isoindol-2-yl]butanamide [Escherichia coli]; (2S,3R)-N,3-dihydroxy-2-[1-oxo-6-(phenylethynyl)-1,3-dihydro-2H-isoindol-2-yl]butanamide [Escherichia coli]; (2S,3R)-N,3-dihydroxy-2-[3-oxo-6-(phenylethynyl)-1,3-dihydro-2H-indazol-2-yl]butanamide [Escherichia coli]
Inhibitors (-): (2S,3S)-2-[([1,1'-biphenyl]-4-yl)methoxy]-5-ethoxy-N,3-dihydroxy-2-methylpentanamide [Pseudomonas aeruginosa]; (2S,3S)-2-[([1,1'-biphenyl]-4-yl)methoxy]-N,3-dihydroxy-2,4-dimethylpentanamide [Pseudomonas aeruginosa]; (2S,3S)-2-[([1,1'-biphenyl]-4-yl)methoxy]-N,3-dihydroxy-2-methyl-3-(1,2-oxazol-3-yl)propanamide [Pseudomonas aeruginosa]; (2S,3S)-2-[([1,1'-biphenyl]-4-yl)methoxy]-N,3-dihydroxy-2-methyl-3-(1-methyl-1H-1,2,3-triazol-5-yl)propanamide [Pseudomonas aeruginosa]; (2S,3S)-2-[([1,1'-biphenyl]-4-yl)methoxy]-N,3-dihydroxy-2-methyl-3-(1-methyl-1H-imidazol-2-yl)propanamide [Pseudomonas aeruginosa]; (2S,3S)-2-[([1,1'-biphenyl]-4-yl)methoxy]-N,3-dihydroxy-2-methyl-3-(1H-pyrazol-5-yl)propanamide [Pseudomonas aeruginosa]; (2S,3S)-2-[([1,1'-biphenyl]-4-yl)methoxy]-N,3-dihydroxy-2-methyl-3-(5-methyl-1,2-oxazol-3-yl)propanamide [Pseudomonas aeruginosa]; (2S,3S)-2-[([1,1'-biphenyl]-4-yl)methoxy]-N,3-dihydroxy-2-methyl-3-(pyridin-2-yl)propanamide [Pseudomonas aeruginosa]; (2S,3S)-2-[([1,1'-biphenyl]-4-yl)methoxy]-N,3-dihydroxy-2-methyl-3-(pyridin-3-yl)propanamide [Pseudomonas aeruginosa]; (2S,3S)-2-[([1,1'-biphenyl]-4-yl)methoxy]-N,3-dihydroxy-2-methyl-3-phenylpropanamide [Pseudomonas aeruginosa]; (2S,3S)-2-[([1,1'-biphenyl]-4-yl)methoxy]-N,3-dihydroxy-2-methylbutanamide [Pseudomonas aeruginosa]; (2S,3S)-2-[([1,1'-biphenyl]-4-yl)methoxy]-N,3-dihydroxy-2-methylheptanamide [Pseudomonas aeruginosa]; (2S,3S)-2-[([1,1'-biphenyl]-4-yl)methoxy]-N,3-dihydroxy-2-methylpentanamide [Pseudomonas aeruginosa]; (2S,3S)-2-[([1,1'-biphenyl]-4-yl)methoxy]-N,3-dihydroxy-3-(1H-imidazol-5-yl)-2-methylpropanamide [Pseudomonas aeruginosa]; (2S,3S)-2-[([1,1'-biphenyl]-4-yl)methoxy]-N,3-dihydroxy-3-[5-(hydroxymethyl)-1,2-oxazol-3-yl]-2-methylpropanamide [Pseudomonas aeruginosa]; (4R)-2-(1-benzothiophen-2-yl)-N-hydroxy-4,5-dihydro-1,3-oxazole-4-carboxamide (0.001 mg/ml, 10% inhibition) [Escherichia coli]; (4R)-2-(1-butyl-1H-indazol-3-yl)-N-hydroxy-4,5-dihydro-1,3-oxazole-4-carboxamide [Pseudomonas aeruginosa]; (4R)-2-(2,4-dichlorophenyl)-N-hydroxy-4,5-dihydro-1,3-oxazole-4-carboxamide (0.001 mg/ml, 32% inhibition) [Escherichia coli]; (4R)-2-(2-butyl-2H-indazol-3-yl)-N-hydroxy-4,5-dihydro-1,3-oxazole-4-carboxamide [Pseudomonas aeruginosa]; (4R)-2-(2H-1,3-benzodioxol-5-yl)-N-hydroxy-4,5-dihydro-1,3-oxazole-4-carboxamide (0.001 mg/ml, 46% inhibition) [Escherichia coli]; (4R)-2-(3,4-dichlorophenyl)-N-hydroxy-4,5-dihydro-1,3-oxazole-4-carboxamide (0.001 mg/ml, 68% inhibition) [Escherichia coli]; (4R)-2-(3,4-difluorophenyl)-N-hydroxy-4,5-dihydro-1,3-oxazole-4-carboxamide (0.001 mg/ml, 60% inhibition) [Escherichia coli]; (4R)-2-(3,4-dimethoxy-5-propylphenyl)-N-hydroxy-4,5-dihydro-1,3-oxazole-4-carboxamide (0.001 mg/ml, 96% inhibition) [Escherichia coli]; (4R)-2-(3,5-dichlorophenyl)-N-hydroxy-4,5-dihydro-1,3-oxazole-4-carboxamide (0.001 mg/ml, 61% inhibition) [Escherichia coli]; (4R)-2-(3,5-difluoro-4-methoxyphenyl)-N-hydroxy-4,5-dihydro-1,3-oxazole-4-carboxamide (0.001 mg/ml, 85% inhibition) [Escherichia coli]; (4R)-2-(3,5-difluorophenyl)-N-hydroxy-4,5-dihydro-1,3-oxazole-4-carboxamide (0.001 mg/ml, 37% inhibition) [Escherichia coli]; (4R)-2-(3,5-dimethoxy-4-methylphenyl)-N-hydroxy-4,5-dihydro-1,3-oxazole-4-carboxamide (0.001 mg/ml, 37% inhibition) [Escherichia coli]; (4R)-2-(3,5-dimethoxyphenyl)-N-hydroxy-4,5-dihydro-1,3-oxazole-4-carboxamide (0.001 mg/ml, 67% inhibition) [Escherichia coli]; (4R)-2-(3-bromo-4-fluorophenyl)-N-hydroxy-4,5-dihydro-1,3-oxazole-4-carboxamide (0.001 mg/ml, 66% inhibition) [Escherichia coli]; (4R)-2-(3-bromo-4-fluorophenyl)-N-hydroxy-4,5-dihydro-1,3-oxazole-4-carboxamide [Pseudomonas aeruginosa]; (4R)-2-(3-bromo-5-fluoro-4-methoxyphenyl)-N-hydroxy-4,5-dihydro-1,3-oxazole-4-carboxamide [Pseudomonas aeruginosa]; (4R)-2-(3-chloro-4-fluorophenyl)-N-hydroxy-4,5-dihydro-1,3-oxazole-4-carboxamide (0.001 mg/ml, 69% inhibition) [Escherichia coli]; (4R)-2-(3-chloro-5-fluoro-1H-indol-2-yl)-N-hydroxy-4,5-dihydro-1,3-oxazole-4-carboxamide [Pseudomonas aeruginosa]
Inhibitors (-): (4R)-2-(3-cyanophenyl)-N-hydroxy-4,5-dihydro-1,3-oxazole-4-carboxamide (0.001 mg/ml, 54% inhibition) [Escherichia coli]; (4R)-2-(3-ethoxy-4-fluorophenyl)-N-hydroxy-4,5-dihydro-1,3-oxazole-4-carboxamide [Pseudomonas aeruginosa]; (4R)-2-(3-fluoro-4-[[2-(trifluoromethyl)phenyl]methoxy]phenyl)-N-hydroxy-4,5-dihydro-1,3-oxazole-4-carboxamide [Pseudomonas aeruginosa]; (4R)-2-(3-fluoro-4-[[3-(trifluoromethyl)phenyl]methoxy]phenyl)-N-hydroxy-4,5-dihydro-1,3-oxazole-4-carboxamide [Pseudomonas aeruginosa]; (4R)-2-(4-acetylphenyl)-N-hydroxy-4,5-dihydro-1,3-oxazole-4-carboxamide [Pseudomonas aeruginosa]; (4R)-2-(4-bromophenyl)-N-hydroxy-4,5-dihydro-1,3-oxazole-4-carboxamide [Pseudomonas aeruginosa]; (4R)-2-(4-butylphenyl)-N-hydroxy-4,5-dihydro-1,3-oxazole-4-carboxamide (0.001 mg/ml, 56% inhibition) [Escherichia coli]; (4R)-2-(4-butylphenyl)-N-hydroxy-4,5-dihydro-1,3-oxazole-4-carboxamide [Pseudomonas aeruginosa]; (4R)-2-(4-chloro-3-nitrophenyl)-N-hydroxy-4,5-dihydro-1,3-oxazole-4-carboxamide (0.001 mg/ml, 70% inhibition) [Escherichia coli]; (4R)-2-(4-ethoxy-3-oxobutyl)-N-hydroxy-4,5-dihydro-1,3-oxazole-4-carboxamide (0.001 mg/ml, 18% inhibition) [Escherichia coli]; (4R)-2-(4-fluoro-3-methylphenyl)-N-hydroxy-4,5-dihydro-1,3-oxazole-4-carboxamide (0.001 mg/ml, 59% inhibition) [Escherichia coli]; (4R)-2-(4-fluoro-3-methylphenyl)-N-hydroxy-4,5-dihydro-1,3-oxazole-4-carboxamide [Pseudomonas aeruginosa]; (4R)-2-(4-fluoro-3-nitrophenyl)-N-hydroxy-4,5-dihydro-1,3-oxazole-4-carboxamide (0.001 mg/ml, 57% inhibition) [Escherichia coli]; (4R)-2-(4-fluoro-3-propylphenyl)-N-hydroxy-4,5-dihydro-1,3-oxazole-4-carboxamide [Pseudomonas aeruginosa]; (4R)-2-(4-fluorophenyl)-N-hydroxy-4,5-dihydro-1,3-oxazole-4-carboxamide [Pseudomonas aeruginosa]; (4R)-2-(4-tert-butylphenyl)-N-hydroxy-4,5-dihydro-1,3-oxazole-4-carboxamide (0.001 mg/ml, 58% inhibition) [Escherichia coli]; (4R)-2-(5-fluoro-1H-indol-2-yl)-N-hydroxy-4,5-dihydro-1,3-oxazole-4-carboxamide [Pseudomonas aeruginosa]; (4R)-2-(adamantan-1-yl)-N-hydroxy-4,5-dihydro-1,3-oxazole-4-carboxamide (0.001 mg/ml, 71% inhibition) [Escherichia coli]; (4R)-2-([1,1'-biphenyl]-4-yl)-N-hydroxy-4,5-dihydro-1,3-oxazole-4-carboxamide (0.001 mg/ml, 69% inhibition) [Escherichia coli]; (4R)-2-benzyl-N-hydroxy-4,5-dihydro-1,3-oxazole-4-carboxamide (0.001 mg/ml, 34% inhibition) [Escherichia coli]; (4R)-2-cyclopentyl-N-hydroxy-4,5-dihydro-1,3-oxazole-4-carboxamide (0.001 mg/ml, 7% inhibition) [Escherichia coli]; (4R)-2-dodecyl-N-hydroxy-4,5-dihydro-1,3-oxazole-4-carboxamide (0.001 mg/ml, 60% inhibition) [Escherichia coli]; (4R)-2-[(4-chlorophenyl)methyl]-N-hydroxy-4,5-dihydro-1,3-oxazole-4-carboxamide (0.001 mg/ml, 12% inhibition) [Escherichia coli]; (4R)-2-[(E)-2-(2-chlorophenyl)ethenyl]-N-hydroxy-4,5-dihydro-1,3-oxazole-4-carboxamide (0.001 mg/ml, 36% inhibition) [Escherichia coli]; (4R)-2-[(E)-2-(4-fluorophenyl)ethenyl]-N-hydroxy-4,5-dihydro-1,3-oxazole-4-carboxamide (0.001 mg/ml, 50% inhibition) [Escherichia coli]; (4R)-2-[2-(ethylsulfanyl)pyridin-3-yl]-N-hydroxy-4,5-dihydro-1,3-oxazole-4-carboxamide (0.001 mg/ml, 18% inhibition) [Escherichia coli]; (4R)-2-[3,5-bis(trifluoromethyl)phenyl]-N-hydroxy-4,5-dihydro-1,3-oxazole-4-carboxamide (0.001 mg/ml, 57% inhibition) [Escherichia coli]; (4R)-2-[3-(benzyloxy)-4-methoxyphenyl]-N-hydroxy-4,5-dihydro-1,3-oxazole-4-carboxamide (0.001 mg/ml, 8% inhibition) [Escherichia coli]; (4R)-2-[3-chloro-4-(trifluoromethoxy)phenyl]-N-hydroxy-4,5-dihydro-1,3-oxazole-4-carboxamide [Pseudomonas aeruginosa]; (4R)-2-[3-fluoro-4-(trifluoromethyl)phenyl]-N-hydroxy-4,5-dihydro-1,3-oxazole-4-carboxamide (0.001 mg/ml, 55% inhibition) [Escherichia coli]; (4R)-2-[3-fluoro-4-[(prop-2-en-1-yl)oxy]phenyl]-N-hydroxy-4,5-dihydro-1,3-oxazole-4-carboxamide [Pseudomonas aeruginosa]; (4R)-2-[3-fluoro-5-(trifluoromethyl)phenyl]-N-hydroxy-4,5-dihydro-1,3-oxazole-4-carboxamide (0.001 mg/ml, 12% inhibition) [Escherichia coli]; (4R)-2-[4-(benzyloxy)-3,5-dimethylphenyl]-N-hydroxy-4,5-dihydro-1,3-oxazole-4-carboxamide (0.001 mg/ml, 61% inhibition) [Escherichia coli]
Inhibitors (-): (4R)-2-[4-(benzyloxy)-3-methoxyphenyl]-N-hydroxy-4,5-dihydro-1,3-oxazole-4-carboxamide (0.001 mg/ml, 13% inhibition) [Escherichia coli]; (4R)-2-[4-(dimethylamino)phenyl]-N-hydroxy-4,5-dihydro-1,3-oxazole-4-carboxamide [Pseudomonas aeruginosa]; (4R)-2-[4-(hexyloxy)phenyl]-N-hydroxy-4,5-dihydro-1,3-oxazole-4-carboxamide (0.001 mg/ml, 86% inhibition) [Escherichia coli]; (4R)-2-[4-fluoro-3-(trifluoromethyl)phenyl]-N-hydroxy-4,5-dihydro-1,3-oxazole-4-carboxamide (0.001 mg/ml, 77% inhibition) [Escherichia coli]; (4R)-2-[4-[(3-fluorophenyl)methoxy]-3-(trifluoromethoxy)phenyl]-N-hydroxy-4,5-dihydro-1,3-oxazole-4-carboxamide [Pseudomonas aeruginosa]; (4R)-2-[4-[(but-3-en-1-yl)oxy]-3-(trifluoromethoxy)phenyl]-N-hydroxy-4,5-dihydro-1,3-oxazole-4-carboxamide [Pseudomonas aeruginosa]; (4R)-2-[4-[(but-3-en-1-yl)oxy]phenyl]-N-hydroxy-4,5-dihydro-1,3-oxazole-4-carboxamide [Pseudomonas aeruginosa]; (4R)-2-[4-[(but-3-en-1-yl)oxy]phenyl]-N-hydroxy-4,5-dihydro-1,3-thiazole-4-carboxamide [Pseudomonas aeruginosa]; (4R)-2-[5-fluoro-4-methoxy-2-methyl-3-(prop-2-en-1-yl)phenyl]-N-hydroxy-4,5-dihydro-1,3-oxazole-4-carboxamide [Pseudomonas aeruginosa]; (4R)-N-hydroxy-2-(1H-indazol-3-yl)-4,5-dihydro-1,3-oxazole-4-carboxamide [Pseudomonas aeruginosa]; (4R)-N-hydroxy-2-(2,3,4-trifluorophenyl)-4,5-dihydro-1,3-oxazole-4-carboxamide (0.001 mg/ml, 25% inhibition) [Escherichia coli]; (4R)-N-hydroxy-2-(2,3,5-trifluoro-4-methoxyphenyl)-4,5-dihydro-1,3-oxazole-4-carboxamide (0.001 mg/ml, 35% inhibition) [Escherichia coli]; (4R)-N-hydroxy-2-(2-phenylcyclopropyl)-4,5-dihydro-1,3-oxazole-4-carboxamide (0.001 mg/ml, 31% inhibition) [Escherichia coli]; (4R)-N-hydroxy-2-(2-phenylethyl)-4,5-dihydro-1,3-oxazole-4-carboxamide (0.001 mg/ml, 32% inhibition) [Escherichia coli]; (4R)-N-hydroxy-2-(3,4,5-triethoxyphenyl)-4,5-dihydro-1,3-oxazole-4-carboxamide (0.001 mg/ml, 86% inhibition) [Escherichia coli]; (4R)-N-hydroxy-2-(3,4,5-trifluorophenyl)-4,5-dihydro-1,3-oxazole-4-carboxamide (0.001 mg/ml, 54% inhibition) [Escherichia coli]; (4R)-N-hydroxy-2-(3,4,5-trimethoxyphenyl)-4,5-dihydro-1,3-oxazole-4-carboxamide (0.001 mg/ml, 72% inhibition) [Escherichia coli]; (4R)-N-hydroxy-2-(3-methoxyphenyl)-4,5-dihydro-1,3-oxazole-4-carboxamide (0.001 mg/ml, 44% inhibition) [Escherichia coli]; (4R)-N-hydroxy-2-(4'-propyl[1,1'-biphenyl]-4-yl)-4,5-dihydro-1,3-oxazole-4-carboxamide [Pseudomonas aeruginosa]; (4R)-N-hydroxy-2-(4-iodophenyl)-4,5-dihydro-1,3-oxazole-4-carboxamide [Pseudomonas aeruginosa]; (4R)-N-hydroxy-2-(4-methoxy-3,5-dimethylphenyl)-4,5-dihydro-1,3-oxazole-4-carboxamide (0.001 mg/ml, 71% inhibition) [Escherichia coli]; (4R)-N-hydroxy-2-(4-methoxy-3-nitrophenyl)-4,5-dihydro-1,3-oxazole-4-carboxamide (0.001 mg/ml, 78% inhibition) [Escherichia coli]; (4R)-N-hydroxy-2-(4-methoxyphenyl)-4,5-dihydro-1,3-oxazole-4-carboxamide (0.001 mg/ml, 61% inhibition) [Escherichia coli]; (4R)-N-hydroxy-2-(4-methyl-3-nitrophenyl)-4,5-dihydro-1,3-oxazole-4-carboxamide (0.001 mg/ml, 79% inhibition) [Escherichia coli]; (4R)-N-hydroxy-2-(4-methylphenyl)-4,5-dihydro-1,3-oxazole-4-carboxamide [Pseudomonas aeruginosa]; (4R)-N-hydroxy-2-(4-methylphenyl)-4,5-dihydro-1,3-thiazole-4-carboxamide [Pseudomonas aeruginosa]; (4R)-N-hydroxy-2-(4-nitrophenyl)-4,5-dihydro-1,3-oxazole-4-carboxamide (0.001 mg/ml, 57% inhibition) [Escherichia coli]; (4R)-N-hydroxy-2-(4-nitrophenyl)-4,5-dihydro-1,3-oxazole-4-carboxamide [Pseudomonas aeruginosa]; (4R)-N-hydroxy-2-(9-oxo-9H-fluoren-1-yl)-4,5-dihydro-1,3-oxazole-4-carboxamide (0.001 mg/ml, 1% inhibition) [Escherichia coli]; (4R)-N-hydroxy-2-(naphthalen-1-yl)-4,5-dihydro-1,3-oxazole-4-carboxamide (0.001 mg/ml, 19% inhibition) [Escherichia coli]; (4R)-N-hydroxy-2-(naphthalen-2-yl)-4,5-dihydro-1,3-oxazole-4-carboxamide (0.001 mg/ml, 35% inhibition) [Escherichia coli]; (4R)-N-hydroxy-2-(thiophen-2-yl)-4,5-dihydro-1,3-oxazole-4-carboxamide (0.001 mg/ml, 19% inhibition) [Escherichia coli]; (4R)-N-hydroxy-2-[(1S,4R)-4,7,7-trimethyl-3-oxo-2-oxabicyclo[2.2.1]heptan-1-yl]-4,5-dihydro-1,3-oxazole-4-carboxamide (0.001 mg/ml, 8% inhibition) [Escherichia coli]